Pathway figure: Spatial Distribution and Receptor Specificity of Zebrafish Kit System - Evidence for a Kit-Mediated Bi-Directional Communication System in the Preovulatory Ovarian Follicle
Paper: Spatial Distribution and Receptor Specificity of Zebrafish Kit System - Evidence for a Kit-Mediated Bi-Directional Communication System in the Preovulatory Ovarian Follicle. Kai Yao, et al. PLoS One. 2013;8(2):e56192. PMC3568072, F14
Text mining of the figure suggests these Danio rerio genes: kitlga, kitb, kitlgb, kita

Caption: The follicle cell-derived Kitlga specifically targets its receptor Kita on the oocyte with a minor action on Kitb on the follicle cells as well, similar to the KITL-KIT system in mammals. The Kitlgb, however, is exclusively expressed in the oocyte and it acts on its specific receptor Kitb on the follicle cells, representing a potential paracrine signaling pathway for the oocyte to control the follicle cells. The expression of Kitlga in the follicle cells is likely subject to regulation by various endocrine and/or paracrine factors, therefore mediating the actions of these factors on the oocyte.
